MNXR125721: pyranoside:acceptor oxidoreductase

Reaction: AH2 + 3-Dehydropyranoside = A + Pyranoside
Not balanced or not checked.
EC numbers: 1.1.99.29 (pyranose dehydrogenase (acceptor))

The same reaction in each source database:
- ModelSEED rxn07245 (pyranoside:acceptor oxidoreductase; R07348): A + Pyranoside = AH2 + 3-Dehydropyranoside
